MNXR170957: reaction in the MetaNetX namespace

Reaction: reduced [NADPH--hemoprotein reductase] (MNXM1090405) + O2 (MNXM735438) + dihydro-ML-236C carboxylate (MNXM746657) = oxidized [NADPH--hemoprotein reductase] (MNXM1090406) + ML-236C carboxylate (MNXM746659) + 2 H2O (WATER)
Not balanced or not checked.
Compounds:
- reduced [NADPH--hemoprotein reductase] (MNXM1090405; rheaG:11964)
- O2 (MNXM735438; chebi:15379), O2, charge 0, SMILES O=O
- dihydro-ML-236C carboxylate (MNXM746657; chebi:142045), C18H29O4, charge -1, SMILES C[C@H]1C=C[C@H]2CCCC[C@@H]2[C@H]1CC[C@@H](O)C[C@@H](O)CC(=O)[O-]
- oxidized [NADPH--hemoprotein reductase] (MNXM1090406; rheaG:11965)
- ML-236C carboxylate (MNXM746659; chebi:142047), C18H27O4, charge -1, SMILES C[C@H]1C=CC2=CCCC[C@@H]2[C@H]1CC[C@@H](O)C[C@@H](O)CC(=O)[O-]
- H2O (WATER; mnx:WATER), H2O, charge 0, SMILES [H]O[H]

The same reaction in each source database:
- Rhea 57620: dihydro-ML-236C carboxylate + reduced [NADPH--hemoprotein reductase] + O2 = ML-236C carboxylate + oxidized [NADPH--hemoprotein reductase] + 2 H2O + H(+)
